MNXR178237: starch phosphorylase

Reaction: alpha-D-glucose 1-phosphate = a long-linear alpha-D-glucan + phosphate
Not balanced or not checked.
Compounds:
- alpha-D-glucose 1-phosphate (MNXM1364214; chebi:58601), C6H11O9P, charge -2, SMILES O=P([O-])([O-])O[C@H]1O[C@H](CO)[C@@H](O)[C@H](O)[C@H]1O
- a long-linear alpha-D-glucan (MNXM7496; metacycM:Long-linear-glucans)
- phosphate (MNXM9; chebi:43474), HO4P, charge -2, SMILES [H]OP(=O)([O-])[O-]
EC numbers: 2.4.1.1 (glycogen phosphorylase)

The same reaction in each source database:
- ModelSEED rxn28262 (starch phosphorylase; 1,4-a-D-glucan:phosphate a-D-glucosyltransferase; RXN-1826.d; a-glucan phosphorylase): Phosphate + Long-linear-glucans = Glucose-1-phosphate
